# ModE regulon

Organism: Klebsiella pneumoniae subsp. pneumoniae MGH 78578
Source: RegPrecise 3
Regulator type: Transcription factor
Regulation mode: repressor (activator)
Size: 16 genes in 6 operons
Method: comparative genomics reconstruction; positions are relative to the first gene's start codon

Regulated operons:
Operon moaA-moaB-moaC-moaD-moaE
  Site: CGATATATATAAGATTATATAGCG at -193 (score 6.8)
  moaA (KPN_00810): Molybdenum cofactor biosynthesis protein MoaA
  moaB (KPN_00811): Molybdenum cofactor biosynthesis protein MoaB
  moaC (KPN_00812): Molybdenum cofactor biosynthesis protein MoaC
  moaD (KPN_00813): Molybdenum cofactor biosynthesis protein MoaD
  moaE (KPN_00814): Molybdenum cofactor biosynthesis protein MoaE
Operon yghW
  Site: CGCTATATAATTTATTATATAACG at -38 (score 6.9)
  yghW (KPN_03420): hypothetical protein
Operon ECA3096-ECA3095-ECA3094
  Site: CGTTATATAATTTAATACACAACG at -50 (score 6.3)
  ECA3096 (KPN_02124): putative ABC-transporter periplasmic-binding component
  ECA3095 (KPN_02125): putative ABC transporter, permease protein
  ECA3094 (KPN_02126): putative ABC transporter, ATP-binding protein
Operon ECA3093
  Site: CGCTATATTATCCGGTTTATAGCG at -31 (score 5.4)
  ECA3093 (KPN_02127): putative ABC-transporter, molybdenum-binding periplasmic protein
Operon modA-modB-modC
  Site: CGTTATATTATCGACTACATAACG at -42 (score 6.6)
  modA (KPN_00777): Molybdenum ABC transporter, periplasmic molybdenum-binding protein ModA (TC 3.A.1.8.1)
  modB (KPN_00778): Molybdenum transport system permease protein ModB (TC 3.A.1.8.1)
  modC (KPN_00779): Molybdenum transport ATP-binding protein ModC (TC 3.A.1.8.1)
Operon dmsA-dmsB-dmsC
  Site: CATTATATATATGTCTATATAACG at -61 (score 6.5)
  dmsA (KPN_00926): Anaerobic dimethyl sulfoxide reductase chain A (EC 1.8.99.-)
  dmsB (KPN_00927): Anaerobic dimethyl sulfoxide reductase chain B (EC 1.8.99.-)
  dmsC (KPN_00928): Anaerobic dimethyl sulfoxide reductase chain C (EC 1.8.99.-)

Biological process: Molybdopterin biosynthesis; Molybdenum homeostasis
Effector: Molybdate
Regulator family: ModE
Regulator locus tag: KPN_00775
Regulog: ModE - Enterobacteriales
